Xanthine
KEGG compound C00385

[Properties]
Formula: C5H4N4O2
Exact mass: 152.0334
Mol weight: 152.11

[Reactions]
Guanine + H2O <=> Xanthine + Ammonia (R01676, EC 3.5.4.3)
Hypoxanthine + NAD+ + H2O <=> Xanthine + NADH + H+ (R01768, EC 1.17.1.4)
Hypoxanthine + Oxygen + H2O <=> Xanthine + Hydrogen peroxide (R01769, EC 1.17.3.2)
Xanthine + NAD+ + H2O <=> Urate + NADH + H+ (R02103, EC 1.17.1.4)
Xanthine + H2O + Oxygen <=> Urate + Hydrogen peroxide (R02107, EC 1.17.3.2)
Xanthine + H2O <=> 5-Ureido-4-imidazole carboxylate (R02141, EC 3.5.2.-)
Xanthosine 5'-phosphate + Diphosphate <=> Xanthine + 5-Phospho-alpha-D-ribose 1-diphosphate (R02142, EC 2.4.2.22, 2.4.2.8)
Xanthosine + H2O <=> Xanthine + D-Ribose (R02143, EC 3.2.2.1)
Xanthosine + Orthophosphate <=> Xanthine + alpha-D-Ribose 1-phosphate (R02297, EC 2.4.2.1, 2.4.2.-)
7-Methylxanthine + NADH + H+ + Oxygen <=> Xanthine + NAD+ + Formaldehyde + H2O (R07965, EC 1.14.13.128)
7-Methylxanthine + NADPH + H+ + Oxygen <=> Xanthine + NADP+ + Formaldehyde + H2O (R07966, EC 1.14.13.128)
3-Methylxanthine + NADH + H+ + Oxygen <=> Xanthine + NAD+ + Formaldehyde + H2O (R07967, EC 1.14.13.179)
3-Methylxanthine + NADPH + H+ + Oxygen <=> Xanthine + NADP+ + Formaldehyde + H2O (R07968, EC 1.14.13.179)
1-Methylxanthine + NADH + H+ + Oxygen <=> Xanthine + NAD+ + Formaldehyde + H2O (R07969, EC 1.14.13.178)
1-Methylxanthine + NADPH + H+ + Oxygen <=> Xanthine + NADP+ + Formaldehyde + H2O (R07970, EC 1.14.13.178)
Xanthine + 2 S-Adenosyl-L-methionine <=> Theophylline + 2 S-Adenosyl-L-homocysteine (R08410)
Xanthine + 2-Oxoglutarate + Oxygen <=> Urate + Succinate + CO2 (R10920, EC 1.14.11.48)

[Pathways]
Purine metabolism (map00230)
Caffeine metabolism (map00232)
Biosynthesis of plant secondary metabolites (map01060)
Biosynthesis of alkaloids derived from histidine and purine (map01065)
Metabolic pathways (map01100)
Biosynthesis of secondary metabolites (map01110)
Microbial metabolism in diverse environments (map01120)
Nucleotide metabolism (map01232)

[Modules]
Purine degradation, xanthine => urea (M00546)
Caffeine degradation, caffeine => xanthine (M00915)
Adenine ribonucleotide degradation, AMP => Urate (M00958)
Guanine ribonucleotide degradation, GMP => Urate (M00959)

[Classification]
Phytochemical compounds > Alkaloids > Others > Purine alkaloids

[Cross-references]
CAS: 69-89-6
PubChem: 3675
ChEBI: 17712 48517
KNApSAcK: C00019660
PDB-CCD: XAN[PDBj]
NIKKAJI: J2.371J
